EC 1.3.3.16: oxazoline dehydrogenase

Reaction catalysed:
- (1S,4R)-2-(C-substituted-aminomethyl)-4-acyl-2-thiazoline-[protein] + O2 = (S)-2-(C-substituted-aminomethyl)-4-acyl-1,3-thiazole-[protein] + H2O2
- (S,S)-2-(C-substituted-aminomethyl)-4-acyl-2-oxazoline-[protein] + O2 = (S)-2-(C-substituted-aminomethyl)-4-acyl-1,3-oxazole-[protein] + H2O2
- (S,S)-2-(C-substituted-aminomethyl)-4-acyl-5-methyl-2-oxazoline-[protein] + O2 = (S)-2-(C-substituted-aminomethyl)-4-acyl-5-methyl-1,3-oxazole-[protein] + H2O2
Other names: azoline oxidase; cyanobactin oxidase; thiazoline oxidase
Comments:
- Contains FMN.
- This enzyme oxidizes 2-oxazoline, 5-methyl-2-oxazoline, and 2-thiazoline within peptides, which were formed by EC 6.2.2.2 and EC 6.2.2.3 to the respective pyrrole-type rings.
- The enzyme is found as either a stand-alone protein or as a domain within a multifunctional protein (the G protein) that also functions as a peptidase.
Class: Oxidoreductases (EC 1.-.-.-) > Acting on the CH-CH group of donors (EC 1.3.-.-) > With oxygen as acceptor (EC 1.3.3.-)
Rhea reactions: (1S,4R)-2-(C-substituted-aminomethyl)-4-acyl-2-thiazoline-[protein] + O2 = (S)-2-(C-substituted-aminomethyl)-4-acyl-1,3-thiazole-[protein] + H2O2 (RHEA:63356); (S,S)-2-(C-substituted-aminomethyl)-4-acyl-2-oxazoline-[protein] + O2 = (S)-2-(C-substituted-aminomethyl)-4-acyl-1,3-oxazole-[protein] + H2O2 (RHEA:63360); (S,S)-2-(C-substituted-aminomethyl)-4-acyl-5-methyl-2-oxazoline-[protein] + O2 = (S)-2-(C-substituted-aminomethyl)-4-acyl-5-methyl-1,3-oxazole-[protein] + H2O2 (RHEA:63364)
